BioModels MODEL3632127506: Jablonsky2008_kinetic_model_of_dimeric_PSII (part 5 of 15)

Publication: PMID 18845578

This is a kinetic model of the dimeric photosystem II (PSII).
The model has partially based on the earlier model used for simulation of the flash-induced period-four damped oscillation of oxygen evolution and chlorophyll fluorescence (Jablonsky J and Lazar D (2008) Biophys J, 94: 2725-2736 pubmedID: 18178650 ). For short description of reactions and initial concentrations, see the notes in the model file. For explanation of the value of the rate constants, see: Lazar D (2003) J. theor. Biol. 220:469-503 pubmedID: 12623282 ; Jablonsky J and Lazar D, 2008 Biophys J, 94: 2725-2736 pubmedID: 18178650 and Jablonsky, Susila and Lazar, 2008, DOI: 10.1093/bioinformatics/btn530 pubmedID: 18845578 ).
In this model the hypothetic cooperation in the water splitting is considered as the cross-backward-oxidation of the P680 (in the PSII which is already in the S2-state) by [YZoxS1] (in the PSII in which the S1-S2 transition is not finished). The cooperation (between compartment1 = 1st PSII and compartment2 = 2nd PSII) is the best explanation of the second turnover of PSII induced by short flashes which is available now. We concluded that the double turnover of the PSII induced by short flashes is caused either by the cooperation in the water splitting or our knowledge of the main pathway of the electron transport through the PSII is incomplete and besides D1-Y161, other cofactor which enables oxidation of the special chlorophyll pair (P680), e.g., L-Y34, must be considered.
The oxygen signal in the model is defined as a maximum of the sum of concentrations of the model forms in the iS3Yp-state (handled in MATLAB). This version of model cannot be used for simulation of the chlorophyll fluorescence because for simplicity the reactions behind the loss of excited state are not considered.
The meaning of the particular letters in the model is as follows: P – P680 (special chlorophyll pair), H – pheophytin, A – QA (the first quinone electron acceptor), B – QB (the second quinone electron acceptor), PQ – oxidized plastoquinone molecules in the PQ pool, PQH – reduced and protonated PQ molecules in the PQ pool, Y/Yp – reduced/oxidized state of tyrosine 161-D1, YD/YDox – reduced/oxidized state of tyrosine 160-D2, Sn (n = 0, 1, 2, 3) – the S-states of oxygen evolving complex (OEC), iSn (n = 0, 1, 2, 3) – the intermediate S-states of OEC.
All reactions describing electron transport through PSII entered into the model are assumed to be first order reactions with respect to one reactant and are defined as mass action reactions. Cooperation between photosystem II within dimer in the water splitting is described by the second order kinetics. This approach shows that the second order kinetics used for description of oxidation of the tyrosine D1-Y161 in the multi-units PSII model can be in this case justified.
two compartments => two photosystems II connected by cooperation in the water splitting
initial conditions:
S1=100%,
YDox=89%
PHABm = 0.25
PHAB = 0.75
list of reactions (compartments 1 and 2):
R1-R144 ... excitation
R145- R180... charge separation_open
R181- R216... charge separation_closed
R217-R324 ... charge stabilisation
R325-R360 ... recombination PpHm (P680+pheophytin-)
R361-R396... recombination PpAm (P680+QA-)
R397-R399 ... recombination S2Am (S2-state of OEC and QA-)
R400-R471 ... electron transfer from QA to QB
R472-R543 ... electron transfer from QA to QB-
R544-R687 ... exchange of double reduced QB by free plastoquinone molecule from the PQ pool
R688 ... Ox/red PQ and PQH
R689-R700 ... reduction of Pp by Yz in S0
R701-R712 ... reduction of Pp by Yz in S1
R713-R724 ... reduction of Pp by Yz in S2
R725-R736 ... reduction of Pp by Yz in S3
R737-R784 ... formation of the intermediated S-states iS0,1,2, 3
R785-R832 ... electron donation from OEC to YZox during the S0->S1, S1->S2, S2->S3, S3->S0 transitions (Kok cycle)
R833-R850 ... YD oxidation by S3/S2 state of OEC; YDox reduction by S0 state of OEC
R1701-R1750 ... cooperation between 1st and 2nd PSII

346. R346_1_1: S3YPpHmAmBm_1_1 [compartment_1_1] <=> S3YPHAmBm_1_1 [compartment_1_1]
   rate = k1_346 * S3YPpHmAmBm_1_1 - k2_346 * S3YPHAmBm_1_1
   with k1_346 = 1e+09, k2_346 = 0
347. R347_1_1: S3YpPpHmAmBm_1_1 [compartment_1_1] <=> S3YpPHAmBm_1_1 [compartment_1_1]
   rate = k1_347 * S3YpPpHmAmBm_1_1 - k2_347 * S3YpPHAmBm_1_1
   with k1_347 = 1e+09, k2_347 = 0
348. R348_1_1: iS3YpPpHmAmBm_1_1 [compartment_1_1] <=> iS3YpPHAmBm_1_1 [compartment_1_1]
   rate = k1_348 * iS3YpPpHmAmBm_1_1 - k2_348 * iS3YpPHAmBm_1_1
   with k1_348 = 1e+09, k2_348 = 0
349. R349_1_1: S0YPpHmAmBmm_1_1 [compartment_1_1] <=> S0YPHAmBmm_1_1 [compartment_1_1]
   rate = k1_349 * S0YPpHmAmBmm_1_1 - k2_349 * S0YPHAmBmm_1_1
   with k1_349 = 1e+09, k2_349 = 0
350. R350_1_1: S0YpPpHmAmBmm_1_1 [compartment_1_1] <=> S0YpPHAmBmm_1_1 [compartment_1_1]
   rate = k1_350 * S0YpPpHmAmBmm_1_1 - k2_350 * S0YpPHAmBmm_1_1
   with k1_350 = 1e+09, k2_350 = 0
351. R351_1_1: iS0YpPpHmAmBmm_1_1 [compartment_1_1] <=> iS0YpPHAmBmm_1_1 [compartment_1_1]
   rate = k1_351 * iS0YpPpHmAmBmm_1_1 - k2_351 * iS0YpPHAmBmm_1_1
   with k1_351 = 1e+09, k2_351 = 0
352. R352_1_1: S1YPpHmAmBmm_1_1 [compartment_1_1] <=> S1YPHAmBmm_1_1 [compartment_1_1]
   rate = k1_352 * S1YPpHmAmBmm_1_1 - k2_352 * S1YPHAmBmm_1_1
   with k1_352 = 1e+09, k2_352 = 0
353. R353_1_1: S1YpPpHmAmBmm_1_1 [compartment_1_1] <=> S1YpPHAmBmm_1_1 [compartment_1_1]
   rate = k1_353 * S1YpPpHmAmBmm_1_1 - k2_353 * S1YpPHAmBmm_1_1
   with k1_353 = 1e+09, k2_353 = 0
354. R354_1_1: iS1YpPpHmAmBmm_1_1 [compartment_1_1] <=> iS1YpPHAmBmm_1_1 [compartment_1_1]
   rate = k1_354 * iS1YpPpHmAmBmm_1_1 - k2_354 * iS1YpPHAmBmm_1_1
   with k1_354 = 1e+09, k2_354 = 0
355. R355_1_1: S2YPpHmAmBmm_1_1 [compartment_1_1] <=> S2YPHAmBmm_1_1 [compartment_1_1]
   rate = k1_355 * S2YPpHmAmBmm_1_1 - k2_355 * S2YPHAmBmm_1_1
   with k1_355 = 1e+09, k2_355 = 0
356. R356_1_1: S2YpPpHmAmBmm_1_1 [compartment_1_1] <=> S2YpPHAmBmm_1_1 [compartment_1_1]
   rate = k1_356 * S2YpPpHmAmBmm_1_1 - k2_356 * S2YpPHAmBmm_1_1
   with k1_356 = 1e+09, k2_356 = 0
357. R357_1_1: iS2YpPpHmAmBmm_1_1 [compartment_1_1] <=> iS2YpPHAmBmm_1_1 [compartment_1_1]
   rate = k1_357 * iS2YpPpHmAmBmm_1_1 - k2_357 * iS2YpPHAmBmm_1_1
   with k1_357 = 1e+09, k2_357 = 0
358. R358_1_1: S3YPpHmAmBmm_1_1 [compartment_1_1] <=> S3YPHAmBmm_1_1 [compartment_1_1]
   rate = k1_358 * S3YPpHmAmBmm_1_1 - k2_358 * S3YPHAmBmm_1_1
   with k1_358 = 1e+09, k2_358 = 0
359. R359_1_1: S3YpPpHmAmBmm_1_1 [compartment_1_1] <=> S3YpPHAmBmm_1_1 [compartment_1_1]
   rate = k1_359 * S3YpPpHmAmBmm_1_1 - k2_359 * S3YpPHAmBmm_1_1
   with k1_359 = 1e+09, k2_359 = 0
360. R360_1_1: iS3YpPpHmAmBmm_1_1 [compartment_1_1] <=> iS3YpPHAmBmm_1_1 [compartment_1_1]
   rate = k1_360 * iS3YpPpHmAmBmm_1_1 - k2_360 * iS3YpPHAmBmm_1_1
   with k1_360 = 1e+09, k2_360 = 0
361. R361_1_1: S0YPpHAmB_1_1 [compartment_1_1] => S0YPeHAB_1_1 [compartment_1_1]
   rate = k_361 * S0YPpHAmB_1_1
   with k_361 = 1250
362. R362_1_1: S0YpPpHAmB_1_1 [compartment_1_1] => S0YpPeHAB_1_1 [compartment_1_1]
   rate = k_362 * S0YpPpHAmB_1_1
   with k_362 = 1250
363. R363_1_1: iS0YpPpHAmB_1_1 [compartment_1_1] => iS0YpPeHAB_1_1 [compartment_1_1]
   rate = k_363 * iS0YpPpHAmB_1_1
   with k_363 = 1250
364. R364_1_1: S1YPpHAmB_1_1 [compartment_1_1] => S1YPeHAB_1_1 [compartment_1_1]
   rate = k_364 * S1YPpHAmB_1_1
   with k_364 = 1250
365. R365_1_1: S1YpPpHAmB_1_1 [compartment_1_1] => S1YpPeHAB_1_1 [compartment_1_1]
   rate = k_365 * S1YpPpHAmB_1_1
   with k_365 = 1250
366. R366_1_1: iS1YpPpHAmB_1_1 [compartment_1_1] => iS1YpPeHAB_1_1 [compartment_1_1]
   rate = k_366 * iS1YpPpHAmB_1_1
   with k_366 = 1250
367. R367_1_1: S2YPpHAmB_1_1 [compartment_1_1] => S2YPeHAB_1_1 [compartment_1_1]
   rate = k_367 * S2YPpHAmB_1_1
   with k_367 = 1250
368. R368_1_1: S2YpPpHAmB_1_1 [compartment_1_1] => S2YpPeHAB_1_1 [compartment_1_1]
   rate = k_368 * S2YpPpHAmB_1_1
   with k_368 = 1250
369. R369_1_1: iS2YpPpHAmB_1_1 [compartment_1_1] => iS2YpPeHAB_1_1 [compartment_1_1]
   rate = k_369 * iS2YpPpHAmB_1_1
   with k_369 = 1250
370. R370_1_1: S3YPpHAmB_1_1 [compartment_1_1] => S3YPeHAB_1_1 [compartment_1_1]
   rate = k_370 * S3YPpHAmB_1_1
   with k_370 = 1250
371. R371_1_1: S3YpPpHAmB_1_1 [compartment_1_1] => S3YpPeHAB_1_1 [compartment_1_1]
   rate = k_371 * S3YpPpHAmB_1_1
   with k_371 = 1250
372. R372_1_1: iS3YpPpHAmB_1_1 [compartment_1_1] => iS3YpPeHAB_1_1 [compartment_1_1]
   rate = k_372 * iS3YpPpHAmB_1_1
   with k_372 = 1250
373. R373_1_1: S0YPpHAmBm_1_1 [compartment_1_1] => S0YPeHABm_1_1 [compartment_1_1]
   rate = k_373 * S0YPpHAmBm_1_1
   with k_373 = 1250
374. R374_1_1: S0YpPpHAmBm_1_1 [compartment_1_1] => S0YpPeHABm_1_1 [compartment_1_1]
   rate = k_374 * S0YpPpHAmBm_1_1
   with k_374 = 1250
375. R375_1_1: iS0YpPpHAmBm_1_1 [compartment_1_1] => iS0YpPeHABm_1_1 [compartment_1_1]
   rate = k_375 * iS0YpPpHAmBm_1_1
   with k_375 = 1250
376. R376_1_1: S1YPpHAmBm_1_1 [compartment_1_1] => S1YPeHABm_1_1 [compartment_1_1]
   rate = k_376 * S1YPpHAmBm_1_1
   with k_376 = 1250
377. R377_1_1: S1YpPpHAmBm_1_1 [compartment_1_1] => S1YpPeHABm_1_1 [compartment_1_1]
   rate = k_377 * S1YpPpHAmBm_1_1
   with k_377 = 1250
378. R378_1_1: iS1YpPpHAmBm_1_1 [compartment_1_1] => iS1YpPeHABm_1_1 [compartment_1_1]
   rate = k_378 * iS1YpPpHAmBm_1_1
   with k_378 = 1250
379. R379_1_1: S2YPpHAmBm_1_1 [compartment_1_1] => S2YPeHABm_1_1 [compartment_1_1]
   rate = k_379 * S2YPpHAmBm_1_1
   with k_379 = 1250
380. R380_1_1: S2YpPpHAmBm_1_1 [compartment_1_1] => S2YpPeHABm_1_1 [compartment_1_1]
   rate = k_380 * S2YpPpHAmBm_1_1
   with k_380 = 1250
381. R381_1_1: iS2YpPpHAmBm_1_1 [compartment_1_1] => iS2YpPeHABm_1_1 [compartment_1_1]
   rate = k_381 * iS2YpPpHAmBm_1_1
   with k_381 = 1250
382. R382_1_1: S3YPpHAmBm_1_1 [compartment_1_1] => S3YPeHABm_1_1 [compartment_1_1]
   rate = k_382 * S3YPpHAmBm_1_1
   with k_382 = 1250
383. R383_1_1: S3YpPpHAmBm_1_1 [compartment_1_1] => S3YpPeHABm_1_1 [compartment_1_1]
   rate = k_383 * S3YpPpHAmBm_1_1
   with k_383 = 1250
384. R384_1_1: iS3YpPpHAmBm_1_1 [compartment_1_1] => iS3YpPeHABm_1_1 [compartment_1_1]
   rate = k_384 * iS3YpPpHAmBm_1_1
   with k_384 = 1250
385. R385_1_1: S0YPpHAmBmm_1_1 [compartment_1_1] => S0YPeHABmm_1_1 [compartment_1_1]
   rate = k_385 * S0YPpHAmBmm_1_1
   with k_385 = 1250
386. R386_1_1: S0YpPpHAmBmm_1_1 [compartment_1_1] => S0YpPeHABmm_1_1 [compartment_1_1]
   rate = k_386 * S0YpPpHAmBmm_1_1
   with k_386 = 1250
387. R387_1_1: iS0YpPpHAmBmm_1_1 [compartment_1_1] => iS0YpPeHABmm_1_1 [compartment_1_1]
   rate = k_387 * iS0YpPpHAmBmm_1_1
   with k_387 = 1250
388. R388_1_1: S1YPpHAmBmm_1_1 [compartment_1_1] => S1YPeHABmm_1_1 [compartment_1_1]
   rate = k_388 * S1YPpHAmBmm_1_1
   with k_388 = 1250
389. R389_1_1: S1YpPpHAmBmm_1_1 [compartment_1_1] => S1YpPeHABmm_1_1 [compartment_1_1]
   rate = k_389 * S1YpPpHAmBmm_1_1
   with k_389 = 1250
390. R390_1_1: iS1YpPpHAmBmm_1_1 [compartment_1_1] => iS1YpPeHABmm_1_1 [compartment_1_1]
   rate = k_390 * iS1YpPpHAmBmm_1_1
   with k_390 = 1250
391. R391_1_1: S2YPpHAmBmm_1_1 [compartment_1_1] => S2YPeHABmm_1_1 [compartment_1_1]
   rate = k_391 * S2YPpHAmBmm_1_1
   with k_391 = 1250
392. R392_1_1: S2YpPpHAmBmm_1_1 [compartment_1_1] => S2YpPeHABmm_1_1 [compartment_1_1]
   rate = k_392 * S2YpPpHAmBmm_1_1
   with k_392 = 1250
393. R393_1_1: iS2YpPpHAmBmm_1_1 [compartment_1_1] => iS2YpPeHABmm_1_1 [compartment_1_1]
   rate = k_393 * iS2YpPpHAmBmm_1_1
   with k_393 = 1250
394. R394_1_1: S3YPpHAmBmm_1_1 [compartment_1_1] => S3YPeHABmm_1_1 [compartment_1_1]
   rate = k_394 * S3YPpHAmBmm_1_1
   with k_394 = 1250
395. R395_1_1: S3YpPpHAmBmm_1_1 [compartment_1_1] => S3YpPeHABmm_1_1 [compartment_1_1]
   rate = k_395 * S3YpPpHAmBmm_1_1
   with k_395 = 1250
396. R396_1_1: iS3YpPpHAmBmm_1_1 [compartment_1_1] => iS3YpPeHABmm_1_1 [compartment_1_1]
   rate = k_396 * iS3YpPpHAmBmm_1_1
   with k_396 = 1250
397. R397_1_1: S2YPHAmB_1_1 [compartment_1_1] => S1YPeHAB_1_1 [compartment_1_1]
   rate = k_397 * S2YPHAmB_1_1
   with k_397 = 0.66
398. R398_1_1: S2YPHAmBm_1_1 [compartment_1_1] => S1YPeHABm_1_1 [compartment_1_1]
   rate = k_398 * S2YPHAmBm_1_1
   with k_398 = 0.66
399. R399_1_1: S2YPHAmBmm_1_1 [compartment_1_1] => S1YPeHABmm_1_1 [compartment_1_1]
   rate = k_399 * S2YPHAmBmm_1_1
   with k_399 = 0.66
400. R400_1_1: S0YPpHAmB_1_1 [compartment_1_1] <=> S0YPpHABm_1_1 [compartment_1_1]
   rate = k1_400 * S0YPpHAmB_1_1 - k2_400 * S0YPpHABm_1_1
   with k1_400 = 10500, k2_400 = 787
401. R401_1_1: S0YpPpHAmB_1_1 [compartment_1_1] <=> S0YpPpHABm_1_1 [compartment_1_1]
   rate = k1_401 * S0YpPpHAmB_1_1 - k2_401 * S0YpPpHABm_1_1
   with k1_401 = 10500, k2_401 = 787
402. R402_1_1: iS0YpPpHAmB_1_1 [compartment_1_1] <=> iS0YpPpHABm_1_1 [compartment_1_1]
   rate = k1_402 * iS0YpPpHAmB_1_1 - k2_402 * iS0YpPpHABm_1_1
   with k1_402 = 10500, k2_402 = 787
403. R403_1_1: S1YPpHAmB_1_1 [compartment_1_1] <=> S1YPpHABm_1_1 [compartment_1_1]
   rate = k1_403 * S1YPpHAmB_1_1 - k2_403 * S1YPpHABm_1_1
   with k1_403 = 10500, k2_403 = 787
404. R404_1_1: S1YpPpHAmB_1_1 [compartment_1_1] <=> S1YpPpHABm_1_1 [compartment_1_1]
   rate = k1_404 * S1YpPpHAmB_1_1 - k2_404 * S1YpPpHABm_1_1
   with k1_404 = 10500, k2_404 = 787
405. R405_1_1: iS1YpPpHAmB_1_1 [compartment_1_1] <=> iS1YpPpHABm_1_1 [compartment_1_1]
   rate = k1_405 * iS1YpPpHAmB_1_1 - k2_405 * iS1YpPpHABm_1_1
   with k1_405 = 10500, k2_405 = 787
406. R406_1_1: S2YPpHAmB_1_1 [compartment_1_1] <=> S2YPpHABm_1_1 [compartment_1_1]
   rate = k1_406 * S2YPpHAmB_1_1 - k2_406 * S2YPpHABm_1_1
   with k1_406 = 10500, k2_406 = 787
407. R407_1_1: S2YpPpHAmB_1_1 [compartment_1_1] <=> S2YpPpHABm_1_1 [compartment_1_1]
   rate = k1_407 * S2YpPpHAmB_1_1 - k2_407 * S2YpPpHABm_1_1
   with k1_407 = 10500, k2_407 = 787
408. R408_1_1: iS2YpPpHAmB_1_1 [compartment_1_1] <=> iS2YpPpHABm_1_1 [compartment_1_1]
   rate = k1_408 * iS2YpPpHAmB_1_1 - k2_408 * iS2YpPpHABm_1_1
   with k1_408 = 10500, k2_408 = 787
409. R409_1_1: S3YPpHAmB_1_1 [compartment_1_1] <=> S3YPpHABm_1_1 [compartment_1_1]
   rate = k1_409 * S3YPpHAmB_1_1 - k2_409 * S3YPpHABm_1_1
   with k1_409 = 10500, k2_409 = 787
410. R410_1_1: S3YpPpHAmB_1_1 [compartment_1_1] <=> S3YpPpHABm_1_1 [compartment_1_1]
   rate = k1_410 * S3YpPpHAmB_1_1 - k2_410 * S3YpPpHABm_1_1
   with k1_410 = 10500, k2_410 = 787
411. R411_1_1: iS3YpPpHAmB_1_1 [compartment_1_1] <=> iS3YpPpHABm_1_1 [compartment_1_1]
   rate = k1_411 * iS3YpPpHAmB_1_1 - k2_411 * iS3YpPpHABm_1_1
   with k1_411 = 10500, k2_411 = 787
412. R412_1_1: S0YPHAmB_1_1 [compartment_1_1] <=> S0YPHABm_1_1 [compartment_1_1]
   rate = k1_412 * S0YPHAmB_1_1 - k2_412 * S0YPHABm_1_1
   with k1_412 = 10500, k2_412 = 787
413. R413_1_1: S0YpPHAmB_1_1 [compartment_1_1] <=> S0YpPHABm_1_1 [compartment_1_1]
   rate = k1_413 * S0YpPHAmB_1_1 - k2_413 * S0YpPHABm_1_1
   with k1_413 = 10500, k2_413 = 787
414. R414_1_1: iS0YpPHAmB_1_1 [compartment_1_1] <=> iS0YpPHABm_1_1 [compartment_1_1]
   rate = k1_414 * iS0YpPHAmB_1_1 - k2_414 * iS0YpPHABm_1_1
   with k1_414 = 10500, k2_414 = 787
415. R415_1_1: S1YPHAmB_1_1 [compartment_1_1] <=> S1YPHABm_1_1 [compartment_1_1]
   rate = k1_415 * S1YPHAmB_1_1 - k2_415 * S1YPHABm_1_1
   with k1_415 = 10500, k2_415 = 787
416. R416_1_1: S1YpPHAmB_1_1 [compartment_1_1] <=> S1YpPHABm_1_1 [compartment_1_1]
   rate = k1_416 * S1YpPHAmB_1_1 - k2_416 * S1YpPHABm_1_1
   with k1_416 = 10500, k2_416 = 787
417. R417_1_1: iS1YpPHAmB_1_1 [compartment_1_1] <=> iS1YpPHABm_1_1 [compartment_1_1]
   rate = k1_417 * iS1YpPHAmB_1_1 - k2_417 * iS1YpPHABm_1_1
   with k1_417 = 10500, k2_417 = 787
418. R418_1_1: S2YPHAmB_1_1 [compartment_1_1] <=> S2YPHABm_1_1 [compartment_1_1]
   rate = k1_418 * S2YPHAmB_1_1 - k2_418 * S2YPHABm_1_1
   with k1_418 = 10500, k2_418 = 787
419. R419_1_1: S2YpPHAmB_1_1 [compartment_1_1] <=> S2YpPHABm_1_1 [compartment_1_1]
   rate = k1_419 * S2YpPHAmB_1_1 - k2_419 * S2YpPHABm_1_1
   with k1_419 = 10500, k2_419 = 787
420. R420_1_1: iS2YpPHAmB_1_1 [compartment_1_1] <=> iS2YpPHABm_1_1 [compartment_1_1]
   rate = k1_420 * iS2YpPHAmB_1_1 - k2_420 * iS2YpPHABm_1_1
   with k1_420 = 10500, k2_420 = 787
421. R421_1_1: S3YPHAmB_1_1 [compartment_1_1] <=> S3YPHABm_1_1 [compartment_1_1]
   rate = k1_421 * S3YPHAmB_1_1 - k2_421 * S3YPHABm_1_1
   with k1_421 = 10500, k2_421 = 787
422. R422_1_1: S3YpPHAmB_1_1 [compartment_1_1] <=> S3YpPHABm_1_1 [compartment_1_1]
   rate = k1_422 * S3YpPHAmB_1_1 - k2_422 * S3YpPHABm_1_1
   with k1_422 = 10500, k2_422 = 787
423. R423_1_1: iS3YpPHAmB_1_1 [compartment_1_1] <=> iS3YpPHABm_1_1 [compartment_1_1]
   rate = k1_423 * iS3YpPHAmB_1_1 - k2_423 * iS3YpPHABm_1_1
   with k1_423 = 10500, k2_423 = 787
424. R424_1_1: S0YPeHAmB_1_1 [compartment_1_1] <=> S0YPeHABm_1_1 [compartment_1_1]
   rate = k1_424 * S0YPeHAmB_1_1 - k2_424 * S0YPeHABm_1_1
   with k1_424 = 10500, k2_424 = 787
425. R425_1_1: S0YpPeHAmB_1_1 [compartment_1_1] <=> S0YpPeHABm_1_1 [compartment_1_1]
   rate = k1_425 * S0YpPeHAmB_1_1 - k2_425 * S0YpPeHABm_1_1
   with k1_425 = 10500, k2_425 = 787
426. R426_1_1: iS0YpPeHAmB_1_1 [compartment_1_1] <=> iS0YpPeHABm_1_1 [compartment_1_1]
   rate = k1_426 * iS0YpPeHAmB_1_1 - k2_426 * iS0YpPeHABm_1_1
   with k1_426 = 10500, k2_426 = 787
427. R427_1_1: S1YPeHAmB_1_1 [compartment_1_1] <=> S1YPeHABm_1_1 [compartment_1_1]
   rate = k1_427 * S1YPeHAmB_1_1 - k2_427 * S1YPeHABm_1_1
   with k1_427 = 10500, k2_427 = 787
428. R428_1_1: S1YpPeHAmB_1_1 [compartment_1_1] <=> S1YpPeHABm_1_1 [compartment_1_1]
   rate = k1_428 * S1YpPeHAmB_1_1 - k2_428 * S1YpPeHABm_1_1
   with k1_428 = 10500, k2_428 = 787
429. R429_1_1: iS1YpPeHAmB_1_1 [compartment_1_1] <=> iS1YpPeHABm_1_1 [compartment_1_1]
   rate = k1_429 * iS1YpPeHAmB_1_1 - k2_429 * iS1YpPeHABm_1_1
   with k1_429 = 10500, k2_429 = 787
430. R430_1_1: S2YPeHAmB_1_1 [compartment_1_1] <=> S2YPeHABm_1_1 [compartment_1_1]
   rate = k1_430 * S2YPeHAmB_1_1 - k2_430 * S2YPeHABm_1_1
   with k1_430 = 10500, k2_430 = 787
431. R431_1_1: S2YpPeHAmB_1_1 [compartment_1_1] <=> S2YpPeHABm_1_1 [compartment_1_1]
   rate = k1_431 * S2YpPeHAmB_1_1 - k2_431 * S2YpPeHABm_1_1
   with k1_431 = 10500, k2_431 = 787
432. R432_1_1: iS2YpPeHAmB_1_1 [compartment_1_1] <=> iS2YpPeHABm_1_1 [compartment_1_1]
   rate = k1_432 * iS2YpPeHAmB_1_1 - k2_432 * iS2YpPeHABm_1_1
   with k1_432 = 10500, k2_432 = 787
433. R433_1_1: S3YPeHAmB_1_1 [compartment_1_1] <=> S3YPeHABm_1_1 [compartment_1_1]
   rate = k1_433 * S3YPeHAmB_1_1 - k2_433 * S3YPeHABm_1_1
   with k1_433 = 10500, k2_433 = 787
434. R434_1_1: S3YpPeHAmB_1_1 [compartment_1_1] <=> S3YpPeHABm_1_1 [compartment_1_1]
   rate = k1_434 * S3YpPeHAmB_1_1 - k2_434 * S3YpPeHABm_1_1
   with k1_434 = 10500, k2_434 = 787
435. R435_1_1: iS3YpPeHAmB_1_1 [compartment_1_1] <=> iS3YpPeHABm_1_1 [compartment_1_1]
   rate = k1_435 * iS3YpPeHAmB_1_1 - k2_435 * iS3YpPeHABm_1_1
   with k1_435 = 10500, k2_435 = 787
436. R436_1_1: S0YPpHmAmB_1_1 [compartment_1_1] <=> S0YPpHmABm_1_1 [compartment_1_1]
   rate = k1_436 * S0YPpHmAmB_1_1 - k2_436 * S0YPpHmABm_1_1
   with k1_436 = 10500, k2_436 = 787
437. R437_1_1: S0YpPpHmAmB_1_1 [compartment_1_1] <=> S0YpPpHmABm_1_1 [compartment_1_1]
   rate = k1_437 * S0YpPpHmAmB_1_1 - k2_437 * S0YpPpHmABm_1_1
   with k1_437 = 10500, k2_437 = 787
438. R438_1_1: iS0YpPpHmAmB_1_1 [compartment_1_1] <=> iS0YpPpHmABm_1_1 [compartment_1_1]
   rate = k1_438 * iS0YpPpHmAmB_1_1 - k2_438 * iS0YpPpHmABm_1_1
   with k1_438 = 10500, k2_438 = 787
439. R439_1_1: S1YPpHmAmB_1_1 [compartment_1_1] <=> S1YPpHmABm_1_1 [compartment_1_1]
   rate = k1_439 * S1YPpHmAmB_1_1 - k2_439 * S1YPpHmABm_1_1
   with k1_439 = 10500, k2_439 = 787
440. R440_1_1: S1YpPpHmAmB_1_1 [compartment_1_1] <=> S1YpPpHmABm_1_1 [compartment_1_1]
   rate = k1_440 * S1YpPpHmAmB_1_1 - k2_440 * S1YpPpHmABm_1_1
   with k1_440 = 10500, k2_440 = 787
441. R441_1_1: iS1YpPpHmAmB_1_1 [compartment_1_1] <=> iS1YpPpHmABm_1_1 [compartment_1_1]
   rate = k1_441 * iS1YpPpHmAmB_1_1 - k2_441 * iS1YpPpHmABm_1_1
   with k1_441 = 10500, k2_441 = 787
442. R442_1_1: S2YPpHmAmB_1_1 [compartment_1_1] <=> S2YPpHmABm_1_1 [compartment_1_1]
   rate = k1_442 * S2YPpHmAmB_1_1 - k2_442 * S2YPpHmABm_1_1
   with k1_442 = 10500, k2_442 = 787
443. R443_1_1: S2YpPpHmAmB_1_1 [compartment_1_1] <=> S2YpPpHmABm_1_1 [compartment_1_1]
   rate = k1_443 * S2YpPpHmAmB_1_1 - k2_443 * S2YpPpHmABm_1_1
   with k1_443 = 10500, k2_443 = 787
444. R444_1_1: iS2YpPpHmAmB_1_1 [compartment_1_1] <=> iS2YpPpHmABm_1_1 [compartment_1_1]
   rate = k1_444 * iS2YpPpHmAmB_1_1 - k2_444 * iS2YpPpHmABm_1_1
   with k1_444 = 10500, k2_444 = 787
445. R445_1_1: S3YPpHmAmB_1_1 [compartment_1_1] <=> S3YPpHmABm_1_1 [compartment_1_1]
   rate = k1_445 * S3YPpHmAmB_1_1 - k2_445 * S3YPpHmABm_1_1
   with k1_445 = 10500, k2_445 = 787
446. R446_1_1: S3YpPpHmAmB_1_1 [compartment_1_1] <=> S3YpPpHmABm_1_1 [compartment_1_1]
   rate = k1_446 * S3YpPpHmAmB_1_1 - k2_446 * S3YpPpHmABm_1_1
   with k1_446 = 10500, k2_446 = 787
447. R447_1_1: iS3YpPpHmAmB_1_1 [compartment_1_1] <=> iS3YpPpHmABm_1_1 [compartment_1_1]
   rate = k1_447 * iS3YpPpHmAmB_1_1 - k2_447 * iS3YpPpHmABm_1_1
   with k1_447 = 10500, k2_447 = 787
448. R448_1_1: S0YPHmAmB_1_1 [compartment_1_1] <=> S0YPHmABm_1_1 [compartment_1_1]
   rate = k1_448 * S0YPHmAmB_1_1 - k2_448 * S0YPHmABm_1_1
   with k1_448 = 10500, k2_448 = 787
449. R449_1_1: S0YpPHmAmB_1_1 [compartment_1_1] <=> S0YpPHmABm_1_1 [compartment_1_1]
   rate = k1_449 * S0YpPHmAmB_1_1 - k2_449 * S0YpPHmABm_1_1
   with k1_449 = 10500, k2_449 = 787
450. R450_1_1: iS0YpPHmAmB_1_1 [compartment_1_1] <=> iS0YpPHmABm_1_1 [compartment_1_1]
   rate = k1_450 * iS0YpPHmAmB_1_1 - k2_450 * iS0YpPHmABm_1_1
   with k1_450 = 10500, k2_450 = 787
451. R451_1_1: S1YPHmAmB_1_1 [compartment_1_1] <=> S1YPHmABm_1_1 [compartment_1_1]
   rate = k1_451 * S1YPHmAmB_1_1 - k2_451 * S1YPHmABm_1_1
   with k1_451 = 10500, k2_451 = 787
452. R452_1_1: S1YpPHmAmB_1_1 [compartment_1_1] <=> S1YpPHmABm_1_1 [compartment_1_1]
   rate = k1_452 * S1YpPHmAmB_1_1 - k2_452 * S1YpPHmABm_1_1
   with k1_452 = 10500, k2_452 = 787
453. R453_1_1: iS1YpPHmAmB_1_1 [compartment_1_1] <=> iS1YpPHmABm_1_1 [compartment_1_1]
   rate = k1_453 * iS1YpPHmAmB_1_1 - k2_453 * iS1YpPHmABm_1_1
   with k1_453 = 10500, k2_453 = 787
454. R454_1_1: S2YPHmAmB_1_1 [compartment_1_1] <=> S2YPHmABm_1_1 [compartment_1_1]
   rate = k1_454 * S2YPHmAmB_1_1 - k2_454 * S2YPHmABm_1_1
   with k1_454 = 10500, k2_454 = 787
455. R455_1_1: S2YpPHmAmB_1_1 [compartment_1_1] <=> S2YpPHmABm_1_1 [compartment_1_1]
   rate = k1_455 * S2YpPHmAmB_1_1 - k2_455 * S2YpPHmABm_1_1
   with k1_455 = 10500, k2_455 = 787
456. R456_1_1: iS2YpPHmAmB_1_1 [compartment_1_1] <=> iS2YpPHmABm_1_1 [compartment_1_1]
   rate = k1_456 * iS2YpPHmAmB_1_1 - k2_456 * iS2YpPHmABm_1_1
   with k1_456 = 10500, k2_456 = 787
457. R457_1_1: S3YPHmAmB_1_1 [compartment_1_1] <=> S3YPHmABm_1_1 [compartment_1_1]
   rate = k1_457 * S3YPHmAmB_1_1 - k2_457 * S3YPHmABm_1_1
   with k1_457 = 10500, k2_457 = 787
458. R458_1_1: S3YpPHmAmB_1_1 [compartment_1_1] <=> S3YpPHmABm_1_1 [compartment_1_1]
   rate = k1_458 * S3YpPHmAmB_1_1 - k2_458 * S3YpPHmABm_1_1
   with k1_458 = 10500, k2_458 = 787
459. R459_1_1: iS3YpPHmAmB_1_1 [compartment_1_1] <=> iS3YpPHmABm_1_1 [compartment_1_1]
   rate = k1_459 * iS3YpPHmAmB_1_1 - k2_459 * iS3YpPHmABm_1_1
   with k1_459 = 10500, k2_459 = 787
460. R460_1_1: S0YPeHmAmB_1_1 [compartment_1_1] <=> S0YPeHmABm_1_1 [compartment_1_1]
   rate = k1_460 * S0YPeHmAmB_1_1 - k2_460 * S0YPeHmABm_1_1
   with k1_460 = 10500, k2_460 = 787
461. R461_1_1: S0YpPeHmAmB_1_1 [compartment_1_1] <=> S0YpPeHmABm_1_1 [compartment_1_1]
   rate = k1_461 * S0YpPeHmAmB_1_1 - k2_461 * S0YpPeHmABm_1_1
   with k1_461 = 10500, k2_461 = 787
462. R462_1_1: iS0YpPeHmAmB_1_1 [compartment_1_1] <=> iS0YpPeHmABm_1_1 [compartment_1_1]
   rate = k1_462 * iS0YpPeHmAmB_1_1 - k2_462 * iS0YpPeHmABm_1_1
   with k1_462 = 10500, k2_462 = 787
463. R463_1_1: S1YPeHmAmB_1_1 [compartment_1_1] <=> S1YPeHmABm_1_1 [compartment_1_1]
   rate = k1_463 * S1YPeHmAmB_1_1 - k2_463 * S1YPeHmABm_1_1
   with k1_463 = 10500, k2_463 = 787
464. R464_1_1: S1YpPeHmAmB_1_1 [compartment_1_1] <=> S1YpPeHmABm_1_1 [compartment_1_1]
   rate = k1_464 * S1YpPeHmAmB_1_1 - k2_464 * S1YpPeHmABm_1_1
   with k1_464 = 10500, k2_464 = 787
465. R465_1_1: iS1YpPeHmAmB_1_1 [compartment_1_1] <=> iS1YpPeHmABm_1_1 [compartment_1_1]
   rate = k1_465 * iS1YpPeHmAmB_1_1 - k2_465 * iS1YpPeHmABm_1_1
   with k1_465 = 10500, k2_465 = 787
466. R466_1_1: S2YPeHmAmB_1_1 [compartment_1_1] <=> S2YPeHmABm_1_1 [compartment_1_1]
   rate = k1_466 * S2YPeHmAmB_1_1 - k2_466 * S2YPeHmABm_1_1
   with k1_466 = 10500, k2_466 = 787
467. R467_1_1: S2YpPeHmAmB_1_1 [compartment_1_1] <=> S2YpPeHmABm_1_1 [compartment_1_1]
   rate = k1_467 * S2YpPeHmAmB_1_1 - k2_467 * S2YpPeHmABm_1_1
   with k1_467 = 10500, k2_467 = 787
468. R468_1_1: iS2YpPeHmAmB_1_1 [compartment_1_1] <=> iS2YpPeHmABm_1_1 [compartment_1_1]
   rate = k1_468 * iS2YpPeHmAmB_1_1 - k2_468 * iS2YpPeHmABm_1_1
   with k1_468 = 10500, k2_468 = 787
469. R469_1_1: S3YPeHmAmB_1_1 [compartment_1_1] <=> S3YPeHmABm_1_1 [compartment_1_1]
   rate = k1_469 * S3YPeHmAmB_1_1 - k2_469 * S3YPeHmABm_1_1
   with k1_469 = 10500, k2_469 = 787
470. R470_1_1: S3YpPeHmAmB_1_1 [compartment_1_1] <=> S3YpPeHmABm_1_1 [compartment_1_1]
   rate = k1_470 * S3YpPeHmAmB_1_1 - k2_470 * S3YpPeHmABm_1_1
   with k1_470 = 10500, k2_470 = 787
471. R471_1_1: iS3YpPeHmAmB_1_1 [compartment_1_1] <=> iS3YpPeHmABm_1_1 [compartment_1_1]
   rate = k1_471 * iS3YpPeHmAmB_1_1 - k2_471 * iS3YpPeHmABm_1_1
   with k1_471 = 10500, k2_471 = 787
472. R472_1_1: S0YPpHAmBm_1_1 [compartment_1_1] <=> S0YPpHABmm_1_1 [compartment_1_1]
   rate = k1_472 * S0YPpHAmBm_1_1 - k2_472 * S0YPpHABmm_1_1
   with k1_472 = 5250, k2_472 = 157
473. R473_1_1: S0YpPpHAmBm_1_1 [compartment_1_1] <=> S0YpPpHABmm_1_1 [compartment_1_1]
   rate = k1_473 * S0YpPpHAmBm_1_1 - k2_473 * S0YpPpHABmm_1_1
   with k1_473 = 5250, k2_473 = 157
474. R474_1_1: iS0YpPpHAmBm_1_1 [compartment_1_1] <=> iS0YpPpHABmm_1_1 [compartment_1_1]
   rate = k1_474 * iS0YpPpHAmBm_1_1 - k2_474 * iS0YpPpHABmm_1_1
   with k1_474 = 5250, k2_474 = 157
475. R475_1_1: S1YPpHAmBm_1_1 [compartment_1_1] <=> S1YPpHABmm_1_1 [compartment_1_1]
   rate = k1_475 * S1YPpHAmBm_1_1 - k2_475 * S1YPpHABmm_1_1
   with k1_475 = 5250, k2_475 = 157
476. R476_1_1: S1YpPpHAmBm_1_1 [compartment_1_1] <=> S1YpPpHABmm_1_1 [compartment_1_1]
   rate = k1_476 * S1YpPpHAmBm_1_1 - k2_476 * S1YpPpHABmm_1_1
   with k1_476 = 5250, k2_476 = 157
477. R477_1_1: iS1YpPpHAmBm_1_1 [compartment_1_1] <=> iS1YpPpHABmm_1_1 [compartment_1_1]
   rate = k1_477 * iS1YpPpHAmBm_1_1 - k2_477 * iS1YpPpHABmm_1_1
   with k1_477 = 5250, k2_477 = 157
478. R478_1_1: S2YPpHAmBm_1_1 [compartment_1_1] <=> S2YPpHABmm_1_1 [compartment_1_1]
   rate = k1_478 * S2YPpHAmBm_1_1 - k2_478 * S2YPpHABmm_1_1
   with k1_478 = 5250, k2_478 = 157
479. R479_1_1: S2YpPpHAmBm_1_1 [compartment_1_1] <=> S2YpPpHABmm_1_1 [compartment_1_1]
   rate = k1_479 * S2YpPpHAmBm_1_1 - k2_479 * S2YpPpHABmm_1_1
   with k1_479 = 5250, k2_479 = 157
480. R480_1_1: iS2YpPpHAmBm_1_1 [compartment_1_1] <=> iS2YpPpHABmm_1_1 [compartment_1_1]
   rate = k1_480 * iS2YpPpHAmBm_1_1 - k2_480 * iS2YpPpHABmm_1_1
   with k1_480 = 5250, k2_480 = 157
481. R481_1_1: S3YPpHAmBm_1_1 [compartment_1_1] <=> S3YPpHABmm_1_1 [compartment_1_1]
   rate = k1_481 * S3YPpHAmBm_1_1 - k2_481 * S3YPpHABmm_1_1
   with k1_481 = 5250, k2_481 = 157
482. R482_1_1: S3YpPpHAmBm_1_1 [compartment_1_1] <=> S3YpPpHABmm_1_1 [compartment_1_1]
   rate = k1_482 * S3YpPpHAmBm_1_1 - k2_482 * S3YpPpHABmm_1_1
   with k1_482 = 5250, k2_482 = 157
483. R483_1_1: iS3YpPpHAmBm_1_1 [compartment_1_1] <=> iS3YpPpHABmm_1_1 [compartment_1_1]
   rate = k1_483 * iS3YpPpHAmBm_1_1 - k2_483 * iS3YpPpHABmm_1_1
   with k1_483 = 5250, k2_483 = 157
484. R484_1_1: S0YPHAmBm_1_1 [compartment_1_1] <=> S0YPHABmm_1_1 [compartment_1_1]
   rate = k1_484 * S0YPHAmBm_1_1 - k2_484 * S0YPHABmm_1_1
   with k1_484 = 5250, k2_484 = 157
485. R485_1_1: S0YpPHAmBm_1_1 [compartment_1_1] <=> S0YpPHABmm_1_1 [compartment_1_1]
   rate = k1_485 * S0YpPHAmBm_1_1 - k2_485 * S0YpPHABmm_1_1
   with k1_485 = 5250, k2_485 = 157
486. R486_1_1: iS0YpPHAmBm_1_1 [compartment_1_1] <=> iS0YpPHABmm_1_1 [compartment_1_1]
   rate = k1_486 * iS0YpPHAmBm_1_1 - k2_486 * iS0YpPHABmm_1_1
   with k1_486 = 5250, k2_486 = 157
487. R487_1_1: S1YPHAmBm_1_1 [compartment_1_1] <=> S1YPHABmm_1_1 [compartment_1_1]
   rate = k1_487 * S1YPHAmBm_1_1 - k2_487 * S1YPHABmm_1_1
   with k1_487 = 5250, k2_487 = 157
488. R488_1_1: S1YpPHAmBm_1_1 [compartment_1_1] <=> S1YpPHABmm_1_1 [compartment_1_1]
   rate = k1_488 * S1YpPHAmBm_1_1 - k2_488 * S1YpPHABmm_1_1
   with k1_488 = 5250, k2_488 = 157
489. R489_1_1: iS1YpPHAmBm_1_1 [compartment_1_1] <=> iS1YpPHABmm_1_1 [compartment_1_1]
   rate = k1_489 * iS1YpPHAmBm_1_1 - k2_489 * iS1YpPHABmm_1_1
   with k1_489 = 5250, k2_489 = 157
490. R490_1_1: S2YPHAmBm_1_1 [compartment_1_1] <=> S2YPHABmm_1_1 [compartment_1_1]
   rate = k1_490 * S2YPHAmBm_1_1 - k2_490 * S2YPHABmm_1_1
   with k1_490 = 5250, k2_490 = 157
491. R491_1_1: S2YpPHAmBm_1_1 [compartment_1_1] <=> S2YpPHABmm_1_1 [compartment_1_1]
   rate = k1_491 * S2YpPHAmBm_1_1 - k2_491 * S2YpPHABmm_1_1
   with k1_491 = 5250, k2_491 = 157
492. R492_1_1: iS2YpPHAmBm_1_1 [compartment_1_1] <=> iS2YpPHABmm_1_1 [compartment_1_1]
   rate = k1_492 * iS2YpPHAmBm_1_1 - k2_492 * iS2YpPHABmm_1_1
   with k1_492 = 5250, k2_492 = 157
493. R493_1_1: S3YPHAmBm_1_1 [compartment_1_1] <=> S3YPHABmm_1_1 [compartment_1_1]
   rate = k1_493 * S3YPHAmBm_1_1 - k2_493 * S3YPHABmm_1_1
   with k1_493 = 5250, k2_493 = 157
494. R494_1_1: S3YpPHAmBm_1_1 [compartment_1_1] <=> S3YpPHABmm_1_1 [compartment_1_1]
   rate = k1_494 * S3YpPHAmBm_1_1 - k2_494 * S3YpPHABmm_1_1
   with k1_494 = 5250, k2_494 = 157
495. R495_1_1: iS3YpPHAmBm_1_1 [compartment_1_1] <=> iS3YpPHABmm_1_1 [compartment_1_1]
   rate = k1_495 * iS3YpPHAmBm_1_1 - k2_495 * iS3YpPHABmm_1_1
   with k1_495 = 5250, k2_495 = 157
496. R496_1_1: S0YPeHAmBm_1_1 [compartment_1_1] <=> S0YPeHABmm_1_1 [compartment_1_1]
   rate = k1_496 * S0YPeHAmBm_1_1 - k2_496 * S0YPeHABmm_1_1
   with k1_496 = 5250, k2_496 = 157
497. R497_1_1: S0YpPeHAmBm_1_1 [compartment_1_1] <=> S0YpPeHABmm_1_1 [compartment_1_1]
   rate = k1_497 * S0YpPeHAmBm_1_1 - k2_497 * S0YpPeHABmm_1_1
   with k1_497 = 5250, k2_497 = 157